Organism: Glaesserella parasuis serovar 5 (strain SH0165) (Haemophilus parasuis)

Member: Bifunctional protein GlmU, gene glmU (HAPS_0214), UniProt B8F3K4, EC 2.7.7.23, 2.3.1.157
  alpha-D-glucosamine 1-phosphate + acetyl-CoA = N-acetyl-alpha-D-glucosamine 1-phosphate + CoA + H(+) [RHEA:13725]
  N-acetyl-alpha-D-glucosamine 1-phosphate + UTP + H(+) = UDP-N-acetyl-alpha-D-glucosamine + diphosphate [RHEA:13509]
  Cofactors: Mg(2+)
  Location: Cytoplasm
  Function: Catalyzes the last two sequential reactions in the de novo biosynthetic pathway for UDP-N-acetylglucosamine (UDP-GlcNAc). The C-terminal domain catalyzes the transfer of acetyl group from acetyl coenzyme A to glucosamine-1-phosphate (GlcN-1-P) to produce N-acetylglucosamine-1-phosphate (GlcNAc-1-P), which is converted into UDP-GlcNAc by the transfer of uridine 5-monophosphate (from uridine 5-triphosphate), a reaction catalyzed by the N-terminal domain.
  Evidence for the pathway: by sequence model
Member: Lipid-A-disaccharide synthase, gene lpxB (HAPS_0965), UniProt B8F5I8, EC 2.4.1.182
  a lipid X + a UDP-2-N,3-O-bis[(3R)-3-hydroxyacyl]-alpha-D-glucosamine = a lipid A disaccharide + UDP + H(+) [RHEA:67828]
  Function: Condensation of UDP-2,3-diacylglucosamine and 2,3-diacylglucosamine-1-phosphate to form lipid A disaccharide, a precursor of lipid A, a phosphorylated glycolipid that anchors the lipopolysaccharide to the outer membrane of the cell.
  Evidence for the pathway: by sequence model

Pathway: LPS lipid A biosynthesis (bacterial outer membrane biogenesis) in Glaesserella parasuis serovar 5 (strain SH0165) (Haemophilus parasuis).
